A KEGG ortholog group

## Functional classification
- KEGG Orthology (KO) > Brite Hierarchies > Protein families: genetic information processing > Transfer RNA biogenesis
- Enzymes > 5. Isomerases > 5.4  Intramolecular transferases > 5.4.99  Transferring other groups > 5.4.99.26  this ortholog
- Transfer RNA biogenesis > Prokaryotic type > tRNA modification factors > Psudouridine synthases

The ortholog described above: tRNA pseudouridine65 synthase
KEGG ortholog K06175
Symbol: truC
EC: 5.4.99.26

## Genes in model organisms
- Escherichia coli K-12 MG1655: truC

## Cross-references
- COG: COG0564
- GO: 0009982

## References
- Hamma T and Ferre-D'Amare AR. Pseudouridine synthases. Chem Biol 13:1125-35 (2006) PMID:17113994
- Del Campo M et al. Identification and site of action of the remaining four putative pseudouridine synthases in Escherichia coli. RNA 7:1603-15 (2001) PMID:11720289
